nmtR regulon
Mycobacterium tuberculosis H37Rv, CoryneRegNet 7

Regulator gene: Rv3744, HTH-type transcriptional regulator NmtR

Activated targets (1):
- nmtR (Rv3744), HTH-type transcriptional regulator NmtR: experimental (Minch et al. 2015), PMID 25581030
